Meiotic recombination

Organism: Homo sapiens
Source: Reactome R-HSA-912446

Parent pathway: Meiosis

Meiotic recombination exchanges segments of duplex DNA between chromosomal homologs, generating genetic diversity (reviewed in Handel and Schimenti 2010, Inagaki et al. 2010, Cohen et al. 2006). There are two forms of recombination: non-crossover (NCO) and crossover (CO). In mammals, the former is required for correct pairing and synapsis of homologous chromosomes, while CO intermediates called chiasmata are required for correct segregation of bivalents.
Meiotic recombination is initiated by double-strand breaks created by SPO11, which remains covalently attached to the 5' ends after cleavage. SPO11 is removed by cleavage of single DNA strands adjacent to the covalent linkage. The resulting 5' ends are further resected to produce protruding 3' ends. The single-stranded 3' ends are bound by RAD51 and DMC1, homologs of RecA that catalyze a search for homology between the bound single strand and duplex DNA of the chromosomal homolog. RAD51 and DMC1 then catalyze the invasion of the single strand into the homologous duplex and the formation of a D-loop heteroduplex. Approximately 90% of heteroduplexes are resolved without crossovers (NCO), probably by synthesis-dependent strand annealing.
The invasive strand is extended along the homolog and ligated back to its original duplex, creating a double Holliday junction. The mismatch repair proteins MSH4, MSH5 participate in this process, possibly by stabilizing the duplexes. The mismatch repair proteins MLH1 and MLH3 are then recruited to the double Holliday structure and an unidentified resolvase (Mus81? Gen1?) cleaves the junctions to yield a crossover.
Crossovers are not randomly distributed: The histone methyltransferase PRDM9 recruits the recombination machinery to genetically determined hotspots in the genome and each incipient crossover somehow inhibits formation of crossovers nearby, a phenomenon called crossover interference. Each chromosome bivalent, including the X-Y body in males, has at least one crossover and this is required for meiosis to proceed correctly.
For review, please refer to Cohen et al. 2006, Inagaki et al. 2010, Handel and Schimenti 2010.
The FIRRM:FIGNL1 complex has recently been reported to interact with both RAD51 and DMC1 recombinases and limit the formation of meiotic crossovers by regulating RAD51 and DMC1 dynamics during meiosis (Fernandes et al. 2018).
Evidence (PubMed): 20364103, 20051984, 16543383, 29608566

Steps, following the curated links (steps without a link are placed after those that make their inputs):

Step 1: PRDM9 binds recombination hotspot motifs in DNA
PR-domain containing 9 (PRDM9) protein is a meiosis specific histone H3 lysine 4 (H3K4) methyltransferase, with a zinc finger domain at the C-terminus. Meiotic recombination hotspots in humans and mice are known to be sites for histone modification. PRDM9 has been shown to affect recombination profiles and meiotic recombination hotspot activity, by binding specific sequence motifs within or close to recombination hotspots (Baudat et al. 2010, Myers et al. 2010), and reorganizing chromatin structure. Variation within this protein has been proven to negatively affect human male fertility, with certain patients harboring variants at the PRDM9 locus exhibiting azoospermia. PRDM9 recognizes a specific sequence motif, but also acts at human hotspots lacking the motif, suggesting it is capable of acting in cis to regulate hotspot activity.
These specific sequence motifs also appear to be species specific, as the degenerate 13-bp motif associated with 40% of human hotspots does not function in chimpanzees, probably as a result of the rapidly evolving zinc finger domain (Myers et al. 2010). Subtle changes in the zinc finger array in humans can have global effects on recombination throughout the human genome, enhancing or decreasing the activity of a hotspot, or even creating entirely new hotspots (Berg et al. 2010). In addition to its role in regulating recombination hotspot activity, PRDM9 also appears to have a role in maintaining stability within the human genome, as variation in the PRDM9 gene can lead to large-scale genomic rearrangements and minisatellite instability in humans.
Reaction: DNA + PRDM9 => PRDM9:DNA
Takes place in: nucleoplasm
Where:
  PRDM9:DNA = complex of DNA, PRDM9
Evidence (PubMed): 20044541, 20818382, 20044539
Leads to: step 2

Step 2: PRDM9 trimethylates histone H3
As inferred from experiments in vitro with mouse Prdm9, human PRDM9 methylates histone H3 dimethylated at lysine-4 to yield histone H3 trimethylated at lysine-4.
Reaction: 2 SAM + Nucleosome with H3K4me2 => Nucleosome with H3K4me3 + 2 SAH
Takes place in: nucleoplasm
Enzyme or catalyst: PRDM9:DNA, histone H3K4 methyltransferase activity (active unit: PRDM9)
Where:
  SAM = S-adenosyl-L-methionine zwitterion
  Nucleosome with H3K4me2 = complex of 2 HIST1H4 (H4C1), 2 Histone H3 (H3K4me2), 2 Histone H2B, 2 Histone H2A
  Histone H3 (H3K4me2) = any of Me2K5-H3F3A (H3-3A), Me2K5-HIST1H3A (H3C1), Me2K5-HIST2H3A (H3C15)
  Me2K5-H3F3A (H3-3A): with N6,N6-dimethyl-L-lysine at 5
  Me2K5-HIST1H3A (H3C1): with N6,N6-dimethyl-L-lysine at 5
  Me2K5-HIST2H3A (H3C15): with N6,N6-dimethyl-L-lysine at 5
  Histone H2B = any of HIST1H2BK, HIST3H2BB, HIST1H2BA (H2BC1), HIST1H2BC (H2BC4), HIST1H2BD (H2BC5), HIST1H2BL, HIST1H2BN, HIST1H2BM, HIST1H2BB (H2BC3), HIST1H2BH (H2BC9), HIST1H2BO, HIST2H2BE, HIST1H2BJ, H2BFS (H2BC12L)
  Histone H2A = any of Histone H2A-Bbd (H2AB1), HIST1H2AB (H2AC4), HIST1H2AJ, HIST1H2AD (H2AC7), HIST1H2AC (H2AC6), HIST2H2AA3, HIST2H2AC, H2AFJ (H2AJ), H2AFV (H2AZ2), H2AFX (H2AX)
  Nucleosome with H3K4me3 = complex of 2 HIST1H4 (H4C1), 2 Histone H2B, 2 Histone H2A, 2 Histone H3 (H3K4me3)
  Histone H3 (H3K4me3) = any of Me3K5-H3F3A (H3-3A), Me3K5-HIST1H3A (H3C1), Me3K5-HIST2H3A (H3C15)
  Me3K5-H3F3A (H3-3A): with N6,N6,N6-trimethyl-L-lysine at 5
  Me3K5-HIST1H3A (H3C1): with N6,N6,N6-trimethyl-L-lysine at 5
  Me3K5-HIST2H3A (H3C15): with N6,N6,N6-trimethyl-L-lysine at 5
  SAH = S-adenosyl-L-homocysteine zwitterion
Evidence (PubMed): 16292313
Leads to: step 3

Step 3: SPO11 hydrolyzes DNA forming double-strand breaks
The gene encoding SPO11 shares sequence similarity to TopoVI, a type II topoisomerase. SPO11 dimers cleave both strands of DNA. Each subunit of the dimer remains covalently attached to the 5' end of one strand of DNA via a phosphodiester linkage to a conserved tyrosine residue of SPO11. In addition to SPO11, work from budding yeast has shown a total of 7 proteins essential for double strand break formation. The mammalian ortholog of Mei4 (S. cerevisiae) as well as a mammalian-specific gene called Mei1 are essential to formation of meiotic double strand breaks.
Reaction: SPO11 Dimer + DNA => SPO11:double stand break
Takes place in: nucleoplasm
Enzyme or catalyst: SPO11 Dimer, DNA endonuclease activity, producing 5'-phosphomonoesters (EC 3.1.21)
Where:
  SPO11 Dimer = complex of 2 SPO11
  SPO11:double stand break = complex of 2 DNA double-strand break ends, SPO11 Dimer
Leads to: step 4
Leads on, in another pathway, to: BRCA1 is recruited to unsynapsed regions (in Meiotic synapsis); Synapsis (in Meiotic synapsis)

Step 4: MRN:CtIP endonucleolytically cleaves single-strand DNA 3' to SPO11
The MRN complex (MRE11:RAD50:NBS1:CtIP) endoncleolytically cleaves a single strand of DNA 3' to SPO11 attached to a double strand break.
SPO11 forms a dimer and each subunit cleaves a single strand of DNA, thus creating a double-strand break. After cleaving DNA, a SPO11 subunit remains covalently attached to each 5' end via a tyrosine residue. SPO11 is removed from the DNA by cleavage and exonucleolytic digestion of single strands 3' to the attached SPO11. The overall products are a resected 5' end (protruding 3' overhang) and a covalent complex of SPO11 with an oligonucleotide. Two size classes of oligonucleotide are observed: 12 to 26 nucleotides and 28 to 34 nucleotides. The enzyme responsible for excision of SPO11:oligonucleotide in mammals is inferred to be MRE11 in the MRE11:RAD50:NBS1:CtIP complex based on conservation of the reaction mechanism across yeast, plants, and animals (Sartori et al. 2007).
In fission and budding yeast the Mre11:Rad50:Xrs2/Nbs1 (MRN/MRX) complex is required for removal of SPO11. In human somatic cells the MRN complex together with CtIP resects double-strand breaks but the role of the MRN complex in mammalian meiosis, though essential, is unclear (Sartori et al. 2007).
After excision of SPO11:oligonucleotide the recessed 5' end is further resected by unknown exonucleases.
Reaction: SPO11:double stand break => SPO11:double strand break with 3' single strand breaks
Takes place in: nucleoplasm
Enzyme or catalyst: MRN:CtIP, DNA endonuclease activity
Where:
  SPO11:double strand break with 3' single strand breaks = complex of SPO11 Dimer, DNA double-strand break ends with 3' single-strand breaks
  MRN:CtIP = complex of MRN, RBBP8
  MRN = complex of MRE11A, NBN, RAD50
Evidence (PubMed): 17965729
Leads to: step 5

Step 5: Removal of SPO11 and Resection of 5' Ends of DNA
The MRN complex (MRE11:RAD50:NBS1:CtIP) exonucleolytically hydrolyzes a single strand of DNA in a 3' to 5' direction starting at a single strand break made by the MRN complex 3' to SPO11.
SPO11 forms a dimer and each subunit cleaves a single strand of DNA, thus creating a double-strand break. After cleaving DNA, a SPO11 subunit remains covalently attached to each 5' end via a tyrosine residue. SPO11 is removed from the DNA by cleavage and exonucleolytic digestion of single strands 3' to the attached SPO11. The overall products are a resected 5' end (protruding 3' overhang) and a covalent complex of SPO11 with an oligonucleotide. Two size classes of oligonucleotide are observed: 12 to 26 nucleotides and 28 to 34 nucleotides. The enzyme responsible for excision of SPO11:oligonucleotide in mammals is inferred to be MRE11 in the MRE11:RAD50:NBS1:CtIP complex based on conservation of the reaction mechanism across yeast, plants, and animals (Sartori et al. 2007).
In fission and budding yeast the Mre11:Rad50:Xrs2/Nbs1 (MRN/MRX) complex is required for removal of SPO11. In human somatic cells the MRN complex together with CtIP resects double-strand breaks but the role of the MRN complex in mammalian meiosis, though essential, is unclear (Sartori et al. 2007).
After excision of SPO11:oligonucleotide the recessed 5' end is further resected by unknown exonucleases.
Reaction: SPO11:double strand break with 3' single strand breaks => SPO11:oligonucleotide + 3' overhanging DNA at resected DSB ends
Takes place in: nucleoplasm
Enzyme or catalyst: MRN:CtIP, 3'-5'-DNA exonuclease activity (active unit: MRE11A)
Where:
  SPO11:oligonucleotide = complex of SPO11 Dimer, 2 Single-Stranded Oligodeoxyribonucleotide (12 to 34 nucleotides)
Evidence (PubMed): 17965729
Leads to: step 6

Step 6: Formation of Early Recombination Nodule
Two RecA homologs, RAD51 and the meiosis-specific DMC1, coat single-stranded 3' ends of DNA produced by resection of double-strand breaks (Barlow et al. 1997, Masson et al. 1999, Sehorn et al. 2004, Sheridan et al. 2008, Okorokov et al. 2010). RAD51 and DMC1 interact and colocalize to the same early recombination nodules (Masson et al. 1999). Knockouts of DMC1 abolish recombination and synapsis therefore RAD51 is not sufficient for recombination.
Immunocytology shows the RPA heterotrimer arrives at recombination nodules with or after RAD51 and DMC1 (Golub et al. 1999, Oliver-Bonet et al. 2005, Oliver-Bonet et al. 2007)). (In mitotic recombination RPA precedes RAD51.)
BRCA1 and BRCA2 are found extensively distributed on synaptonemal complexes. Results from human cells and knockout mice indicate that BRCA2, RAD51C, and TEX15 participate in loading RAD51 and DMC1 onto single-stranded DNA (Thorslund et al. 2007). BRCA1 participates in loading RAD51 but not DMC1 (Scully et al. 1997).
The kinase ATM is also localized to double-strand breaks where it phosphorylates histone H2AX.
In human spermatocytes about 350 early recombination nodules form but only about 10% will continue on to make crossovers. The remaining 90% are believed to be resolved by synthesis-dependent strand annealing, which transfers short segments of DNA (about 0.2-2.0 kilobases) between homologs.
Reaction: RPA heterotrimer + BRCA1 + H2AFX-Nucleosome + ATM + 3' overhanging DNA at resected DSB ends + Cdk4 + BRCA2 + RAD51 + DMC1 => Meiotic single-stranded DNA complex
Takes place in: nucleoplasm
Positive regulators: RAD51C | TEX15
Where:
  RPA heterotrimer = complex of RPA2, RPA1, RPA3
  H2AFX-Nucleosome = complex of 2 HIST1H4 (H4C1), 2 Histone H2B, 2 H2AFX (H2AX), 2 HIST3H3 (H3-4)
  Meiotic single-stranded DNA complex = complex of RPA heterotrimer, BRCA1, 3' overhanging DNA at resected DSB ends, ATM, Cdk4, BRCA2, p-S139-H2AFX-Nucleosome, RAD51, DMC1
  p-S139-H2AFX-Nucleosome = complex of 2 HIST1H4 (H4C1), 2 Histone H2B, 2 H2a/x (H2AX) {O-phospho-L-serine at 140}, 2 HIST3H3 (H3-4)
Evidence (PubMed): 20062530, 10562567, 9826763, 15164066, 18535008, 9311981, 17541404, 17981954, 9008167, 16123081
Leads to: step 7

Step 7: Meiotic Strand Invasion
Following double strand break (DSB) formation and strand resection, RAD51 and DMC1 coat single-stranded 3' ends of DNA and catalyze the search for homology and strand invasion into the DNA duplex of the chromosomal homolog (Baumann et al. 1996, Barlow et al. 1997, Benson et al. 1998, Baumann and West 1999, Masson et al. 1999, Sehorn et al. 2004, Murayama et al. 2008). The invading strand displaces the original strand of the chromosomal homolog creating a D-loop structure. Other proteins present in the complex are inferred from cytology (Barlow et al. 1997, Oliver-Bonet et al. 2005, Oliver-Bonet et al. 2007).
The HOP2(TBPIP):MND1 complex stimulates RAD51 and DMC1 mediated strand exchange by an unknown mechanism.
Reaction: DNA + Meiotic single-stranded DNA complex => Meiotic D-loop complex
Takes place in: nucleoplasm
Enzyme or catalyst: Meiotic single-stranded DNA complex, DNA strand exchange activity
Positive regulators: HOP2(TBPIP):MND1
Where:
  Meiotic D-loop complex = complex of RPA heterotrimer, ATM, Cdk4, BRCA2, p-S139-H2AFX-Nucleosome, RAD51, Heteroduplex DNA containing D-loop structure, DMC1
  HOP2(TBPIP):MND1 = complex of MND1, PSMC3IP
Evidence (PubMed): 10562567, 10438626, 15164066, 9450758, 9311981, 17981954, 18256600, 16123081, 8929543
Leads to: step 8

Step 8: Formation of meiotic holliday junction
The 3' end of the invading strand is extended by an unknown DNA polymerase and the extended strand is then ligated back to the original homolog, generating a double Holliday junction. MSH4 and MSH5 form heterodimers which bind Holliday junctions and, in the presence of ATP, slide along the parental duplexes (Bocker et al. 1999, Snowden et al. 2004, Snowden et al. 2008). MSH4 is present at hundreds of meiotic nodules during late zygotene but only about 10% of these nodules become crossovers (Oliver-Bonet et al. 2005). Bloom Syndrome protein (BLM) and Topoisomerase IIIa (TOP3A) are also present and may promote homologous recombination repair without crossing over (Johnson et al. 2000, Wu et al. 2000).
Reaction: BLM + Meiotic D-loop complex + MSH5 + TOP3A + MSH4 => Meiotic Holliday Junction + RAD51 + DMC1
Takes place in: nucleoplasm
Where:
  Meiotic Holliday Junction = complex of BLM, RPA heterotrimer, ATM, TOP3A, Cdk4, Holliday Junction, BRCA2, MSH4:MSH5
  MSH4:MSH5 = complex of MSH5, MSH4
Evidence (PubMed): 10728666, 17977839, 10029069, 10734115, 15304223, 16123081
Leads to: step 9

Step 9: Resolution of meiotic holliday junction
Meiotic Holliday junctions are cleaved to yield either crossovers or non?crossovers (gene conversions). The resolvase or resolvases responsible for cleavage are unknown but a resolvase complex may include SLX4 and/or GEN1.
Two classes of crossovers have been defined: class I crossovers are dependent on the MutL homologs, MLH1 and MLH3, while class II crossovers are dependent on the MUS81-EME1 endonuclease. Class I crossovers constitute 90-95% of all crossovers, and correspond to meiotic nodules that contain MLH1and MLH3. These arise as a subset of the many hundreds of MSH4/MSH5-positive meiotic nodules that arise at the time of double Holliday junction formation. What happens to all the other meiotic nodules is not clear, but they most likely follow a second pathway that results in non-crossovers (or gene conversions). MLH1 and MLH3 form heterodimers that repair mismatches in duplex DNA. In mouse, MLH1 is required for crossovers but not for non?crossover resolution of Holliday junctions. About 10% of early meiotic nodules are somehow selected to become Class I crossover events, possibly by first losing BLM (and probably associated TOP3A), and acquiring MLH1 and MLH3.
The selection of sites for class II crossovers follows an, as yet, unknown pathway, but almost certainly stems from the same initiating D-loop intermediate.
In the process known as crossover interference, the presence of a crossover nodule inhibits formation of nearby crossover nodules so that crossovers are not clustered and each chromosome bivalent has at least one crossover. In mouse, crossover interference is seen among nodules at two stages: RPA?containing nodules during late zygonema and MLH1?containing nodules during pachynema. Class II crossovers are not subject to interference constraints.
Reaction: Cdk2 + Meiotic Holliday Junction + MLH3 + MLH1 => Cleaved Meiotic Holliday Junction + BLM + MSH5 + RPA heterotrimer + TOP3A + Cdk4 + BRCA2 + MSH4
Takes place in: nucleoplasm
Where:
  Cleaved Meiotic Holliday Junction = complex of Cdk2, cleaved Holliday structure, MLH1:MLH3, ATM
  MLH1:MLH3 = complex of MLH3, MLH1
Evidence (PubMed): 16322221, 10928988, 9781043, 11292842, 16123081

Step 10: FIGNL1 binds DMC1, RAD51
Human FIGNL1 binds to both RAD51 and DMC1 and these interactions are mediated by the FRBD (FIGNL1's RAD51 binding domain) region of FIGNL1. These interactions were also observed between Arabidopsis FIGNL1, RAD51, and DMC1. Human FIRRM (also known as FLIP or Apolo1 or C1orf112), a component of the evolutionarily conserved FIRRM:FIGNL1 complex, also binds to DMC1, suggesting that FIRRM could reinforce the interaction of the FIRRM:FIGNL1 complex with DMC1 (Fernandes et al. 2018).
While no interaction could be detected between Arabidopsis FIRRM and DMC1 orthologues, FIRRM was identified in a genetic screen as a meiotic anti-crossover factor in Arabidopsis, together with Arabidopsis FIGNL1. MUS81 (part of the class II pathway for resolution of meiotic Holliday junctions) is required for resolution of meiotic recombination intermediates formed in FIRRM1 knockout mutants in Arabidopsis, leading to formation of extra crossovers, as previously observed in FIGNL1 Arabidopsis knockouts. The FIRRM:FIGNL1 complex is thought to regulate the kinetics of appearance and disappearance of RAD51 and DMC1 foci in Arabidopsis, with FIGNL1 playing a more central role than FIRRM (Fernandes et al. 2018).
Reaction: DMC1, RAD51 + FIRRM:FIGNL1 => FIRRM:FIGNL1:DMC1, RAD51
Takes place in: nucleoplasm
Where:
  DMC1, RAD51 = any of DMC1, RAD51
  FIRRM:FIGNL1 = complex of FIGNL1, FIRRM
  FIRRM:FIGNL1:DMC1, RAD51 = complex of DMC1, RAD51, FIRRM:FIGNL1
Evidence (PubMed): 29608566

Participating genes (57): ATM, BLM, BRCA1, BRCA2, CDK2, CDK4, DMC1, FIGNL1, FIRRM, H2AB1, H2AC14, H2AC18, H2AC20, H2AC4, H2AC6, H2AC7, H2AJ, H2AX, H2AZ2, H2BC1, H2BC11, H2BC12, H2BC12L, H2BC13, H2BC14, H2BC15, H2BC17, H2BC21, H2BC26, H2BC3, H2BC4, H2BC5, H2BC9, H3-3A, H3-4, H3C1, H3C15, H4C1, MLH1, MLH3, MND1, MRE11, MSH4, MSH5, NBN, PRDM9, PSMC3IP, RAD50, RAD51, RAD51C, RBBP8, RPA1, RPA2, RPA3, SPO11, TEX15, TOP3A